CAT has anti-osteoporotic effects through other pathways
Recent advances in the multifaceted mechanisms of catalpol in treating osteoporosis. Na Li, et al. Front Pharmacol. 2025;16(NA). PMC11913683, F4

CAT has anti-osteoporotic effects through other pathways. Among them, CAT is involved in the mechanism research of regulating the course of osteoporosis through various pathways such as antioxidative stress injury, bone repair, antioxidant glucose deprivation injury, regulation of immune cell polarization, and promotion of osteogenesis-angiogenesis coupling

Text mining of the figure suggests these Homo sapiens genes: PKD1, SIRT1, GSK3B, RUNX2, IFNG, GPX4, CYP1A1, MT-CO2, BCL2, JAK2, STAT3
